CLDN8 (Homo sapiens): relations recorded in Comparative Toxicogenomics Database

CLDN8 is affected by 17beta-estradiol [PMID 20660070, 21761342, 36828454]; 17beta-hydroxy-5alpha-androstan-3-one [PMID 29581250]; 5-azacytidine [PMID 18661270]; Lactic Acid [PMID 30851411]; all-trans-retinoic acid [PMID 21934132]; benzo[a]pyrene [PMID 27901495, 31255691]; bisphenol A [PMID 25181051, 36828454]; cadmium dichloride [PMID 25851441]; calcitriol [PMID 21592394]; dibenzo[a,l]pyrene [PMID 31255691]; dimethyl sulfoxide [PMID 18661270]; formaldehyde [PMID 27664576]; hydrogen peroxide [PMID 18661270]; hydroquinone [PMID 31256213]; leuprolide [PMID 21761342]; nickel atom [PMID 24768652, 25583101]; paracetamol [PMID 26690555]; perfluorononanoic acid [PMID 25812627]; perfluorooctanoic acid [PMID 25812627]; progesterone [PMID 20660070]; quercitrin [PMID 25193878]; silicon dioxide [PMID 25351596]; sodium arsenite [PMID 34032870]; testosterone [PMID 21592394, 21761342]; tetracycline [PMID 28882639].
CLDN8 is affected by trichostatin A [PMID 18661270]; zearalenone [PMID 36828454].